MNXR114927: 3-hydroxyphenylacetate 6-monooxygenase

Reaction: 3-hydroxyphenylacetate (MNXM1363626) + NAD(P)H (MNXM162231) + O2 (MNXM735438) = NAD(P) (MNXM137) + homogentisate (MNXM345) + H2O (WATER)
Not balanced or not checked.
Compounds:
- 3-hydroxyphenylacetate (MNXM1363626; chebi:58149), C8H7O3, charge -1, SMILES O=C([O-])CC1=CC(O)=CC=C1
- NAD(P)H (MNXM162231; metacycM:NADH-P-OR-NOP), C21H26N7O14P2*, charge -2, SMILES [*]O[C@@H]1[C@H](O)[C@@H](COP(=O)([O-])OP(=O)([O-])OC[C@H]2O[C@@H](N3C=CCC(C(N)=O)=C3)[C@H](O)[C@@H]2O)O[C@H]1N1C=NC2=C1N=CN=C2N
- O2 (MNXM735438; chebi:15379), O2, charge 0, SMILES O=O
- NAD(P) (MNXM137; metacycM:NAD-P-OR-NOP), C21H25N7O14P2*, charge -1, SMILES [*]O[C@@H]1[C@H](O)[C@@H](COP(=O)([O-])OP(=O)([O-])OC[C@H]2O[C@@H]([N+]3=CC=CC(C(N)=O)=C3)[C@H](O)[C@@H]2O)O[C@H]1N1C=NC2=C(N)N=CN=C21
- homogentisate (MNXM345; chebi:16169), C8H7O4, charge -1, SMILES O=C([O-])CC1=CC(O)=CC=C1O
- H2O (WATER; mnx:WATER), H2O, charge 0, SMILES [H]O[H]
EC numbers: 1.14.13.63 (3-hydroxyphenylacetate 6-hydroxylase)

The same reaction in each source database:
- MetaCyc 1.14.13.63-RXN: 3-hydroxyphenylacetate + NAD(P)H + dioxygen + H+ => homogentisate + NAD(P)+ + H2O
- ModelSEED rxn17090 (3-hydroxyphenylacetate 6-monooxygenase; 1.14.13.63-RXN.c; 3-hydroxyphenylacetate 6-hydroxylase; 3-hydroxyphenylacetate,NAD(P)H:oxygen oxidoreductase (6-hydroxylating)): O2 + H+ + 3-Hydroxyphenylacetate + NADH-P-OR-NOP = H2O + Homogentisate + NAD-P-OR-NOP
